Hexadecasphinganine (cpd09717) in ModelSEED biochemistry

formula C16H36NO2, charge 1, mass 274.0; SMILES CCCCCCCCCCCCC[C@@H](O)[C@@H]([NH3+])CO; InChIKey ZKLREJQHRKUJHD-JKSUJKDBSA-O

Synonyms: (2S,3R)-1,3-dihydroxyhexadecan-2-aminium; C16 dihydrosphingosine(1+); C16 sphinganine(1+); C16-SA; D-erythro-DHS (C16); D-erythro-dihydrosphingosine (C16); D-erythro-sphinganine (C16); d16:0

KEGG C13915; MetaCyc CPD-22567; ChEBI 71009

Consumed in:
- NADP + Hexadecasphinganine <=> NADPH + H+ + 3-oxohexadecasphinganine (rxn50419)
- Palmitoyl-CoA + Hexadecasphinganine <=> CoA + H+ + N-hexadecanoylhexadecasphinganine (rxn51643)
- strcoa + Hexadecasphinganine <=> CoA + H+ + N-octadecanoylhexadecasphinganine (rxn51644)
- Hexadecasphinganine + C26-CoA <=> CoA + H+ + N-acylhexadecasphinganine (rxn51963)